cucurbitacin I
organism not stated, Comparative Toxicogenomics Database, MeSH C038106

Cucurbitacin I results in decreased activity of protein:
- JAK2 (PMID 19153190)
